Pib2 activates TORC1 at vacuolar membrane
GO-CAM causal activity model. Organism: Saccharomyces cerevisiae S288C.

Activities:
1. phosphatidylinositol-3-phosphate binding, enabled by PIB2 [PMID 29698392]
   occurs in: fungal-type vacuole membrane [PMID 29698392]
   part of: positive regulation of TORC1 signaling [PMID 29698392]

Gene products: PIB2